A compound

Properties:
Formula: Li
Exact mass: 7.0160
Mol weight: 6.97

Name of this compound: Lithium
KEGG compound C15473

Comment:
Same as: D08133

Cross-references:
CAS: 7439-93-2
PubChem: 47204991
NIKKAJI: J3.098H
